# LAMP2 (lysosome associated membrane protein 2)

Organism: Homo sapiens
Source: PhosphoSitePlus regulatory sites

Modified sites with a known effect (2):
- T211 phosphorylation: TVPSPTTtPTPKEKP | function: protein degradation; intracellular localization; protein conformation | process: carcinogenesis, induced; autophagy, induced; cell growth, induced | PMID 29176575; 33685990
- T213 phosphorylation: PSPTTTPtPKEKPEA | function: protein degradation; intracellular localization; protein conformation | process: carcinogenesis, induced; autophagy, induced; cell growth, induced | PMID 29176575; 33685990

Protein type: Membrane protein, integral
UniProt: P13473
